Pathway figure: Conserved Pathways, Divergent Outcomes: A Cross-Species Genomic Perspective on the Cancer–Neurodegeneration Paradox
Paper: Conserved Pathways, Divergent Outcomes: A Cross-Species Genomic Perspective on the Cancer–Neurodegeneration Paradox. Bhargavi Rajarathinam, et al. Int J Mol Sci. 2026 Apr;27(7). PMC13073009, F3
Text mining of the figure suggests these Homo sapiens genes: ERCC1, PCNA, TP53, GSK3A

Caption: Conserved Pathways and Species-Specific Tuning in Natural Disease Resistance
